Subunit: PAXX
Organism: Homo sapiens

Complexes listed under this subunit:
PAXX x2 [PDB; PDB:4wja, PDB:3wtd, PDB:3wtf]